Network: PKR-eIF2alpha signaling pathway
KEGG network element N00571, Homo sapiens
Type: Reference

Definition:
EIF2AK2 -> EIF2S1 -| EIF2B

Steps:
1. EIF2AK2 acts upstream of EIF2S1.
2. EIF2S1 inhibits EIF2B (EIF2B1, EIF2B2, EIF2B3, EIF2B4, EIF2B5).

Genes:
  EIF2AK2; eukaryotic translation initiation factor 2 alpha kinase 2 (GeneID 5610)
  EIF2S1; eukaryotic translation initiation factor 2 subunit alpha (GeneID 1965)
  EIF2B1; eukaryotic translation initiation factor 2B subunit alpha (GeneID 1967)
  EIF2B2; eukaryotic translation initiation factor 2B subunit beta (GeneID 8892)
  EIF2B3; eukaryotic translation initiation factor 2B subunit gamma (GeneID 8891)
  EIF2B4; eukaryotic translation initiation factor 2B subunit delta (GeneID 8890)
  EIF2B5; eukaryotic translation initiation factor 2B subunit epsilon (GeneID 8893)

Network maps:
  Influenza A virus (IAV) (nt06170)
  Measles virus (MV) (nt06169)
  Herpes simplex virus 1 (HSV-1) (nt06168)

References:
  Taylor SS et al. PKR and eIF2alpha: integration of kinase dimerization, activation, and substrate docking. Cell 122:823-5 (2005) doi:10.1016/j.cell.2005.09.007
  Wek RC et al. Coping with stress: eIF2 kinases and translational control. Biochem Soc Trans 34:7-11 (2006) doi:10.1042/BST20060007
